alkane oxidation

Organism: Arabidopsis thaliana
Source: AraCyc 15.0

Identifier: PWY-2724
Synonyms: fatty acid ω-oxidation; alkane oxidation
Pathway class: Fatty Acid Degradation
Evidence: experimental
References: PMID 10660617

Summary:
Industrial important yeasts, such as Candida cloacae and Candida tropicalis, are capable of utilizing alkanes and long chain fatty acids as sole carbon sources for growth. Alkanes and long chain fatty acids are firstly metabolized through omega-oxidation. The methyl group at the end of the molecule (the omega carbon) is firstly oxidized to a hydroxyl group, then to an oxo group, and finally to a carboxyl group. The long chain dicarboxylates derived from omega-oxidation then enter the beta-oxidation pathway for further degradation. 

In Candida cloacae and Candida tropicalis, the oxidation of the omega-hydroxy group of the intermediate omega-alcohol, or omega-hydroxy fatty acid, is catalyzed by an alcohol oxidase. This differs from what is known of omega oxidation in other species including animals and certain alkane-, or fatty acid-, utilizing bacteria. In those organisms, the conversion is catalyzed by an alcohol dehydrogenase. 

The finding of the potential Arabidopsis homologous of the yeast alcohol oxidase suggests that plants may also operate such an omega oxidation pathway. Confirmation of the hypothesis awaits the functional characterization of the homologous and the identification of other enzymes involved in the pathway. The role of the pathway in plants is probably in wax biosynthesis, rather than in fatty acid degradation.

Steps:
1. an alkane + oxygen + a reduced [NADPH-hemoprotein reductase] => a long-chain alcohol + an oxidized [NADPH-hemoprotein reductase] + H2O (EC 1.14.14; RXN-4443)
   no enzyme is linked to this step in the database
2. a long-chain alcohol + oxygen => a fatty aldehyde + hydrogen peroxide (EC 1.1.3.20; RXN-4444)
   no enzyme is linked to this step in the database
3. a fatty aldehyde + NAD+ + H2O => a fatty acid + NADH + 2 H+ (EC 1.2.1.3; RXN-4142)
   enzyme: aldehyde dehydrogenase (NAD+), encoded by AT1G44170.1; evidence: computational, experimental, PMID 21166653
4. a fatty acid + oxygen + NADPH + H+ => an ω-hydroxy fatty acid + NADP+ + H2O (EC 1.14.13; RXN-4464)
   enzyme: long-chain fatty acid ω-hydroxylase, encoded by CYP704B1 (AT1G69500.1); evidence: experimental, PMID 19700560. Note: The cDNA of CYP704B1 was expressed in yeast cells. The enzyme activity of CYP704B1 was demonstrated in an in vitro enzyme assay, where palmitate was transformed to 16-hydroxypalmitate. In addition to palmitate, CYP704B1 also acted on oleate, linoleate, linolenate and 9,10-epoxystearate. Laurate was a poor substrate. Phenolics such as cinnamate, p-coumarate, ferulate, sinapate and p-coumaroyl shikimate were not metabolized by CYP704B1.   CYP704B1 had an anther-specific expression pattern and is highly coexpressed with CYP703A2, an in-chain fatty acid hydroxylase involved in exine biosynthesis. CYP704B1 mutant plants had impaired pollen walls that lack a normal exine layer.
5. an ω-hydroxy fatty acid + oxygen => an ω-oxo fatty acid + hydrogen peroxide (EC 1.1.3; RXN-4465)
   no enzyme is linked to this step in the database
6. an ω-oxo fatty acid + H2O + NAD+ => an α,ω-dicarboxylate + NADH + 2 H+ (EC 1.2.1; RXN-4466)
   no enzyme is linked to this step in the database

Genes (9): ALDH3H1, CYP704B1, ALDH2B7, ALDH2C4, ALDH2B4, ALDH3F1, ALDH22A1, ALDH3I1, ALDH7B4
